RHEA:63188: 3,4-dihydroxybenzaldehyde + tyramine + AH2 = norbelladine + A + H2O

Left side:
- 3,4-dihydroxybenzaldehyde: CHEBI:50205; formula C7H6O3, charge 0; SMILES O=Cc1ccc(O)c(O)c1
- tyramine [tyraminium]: CHEBI:327995; formula C8H12NO, charge 1; SMILES [NH3+]CCc1ccc(O)cc1
- AH2 [hydrogen donor]: CHEBI:17499; formula H2R, charge 0; SMILES [H]*[H]
Right side:
- norbelladine [norbelladine(1+)]: CHEBI:134001; formula C15H18NO3, charge 1; SMILES Oc1ccc(CC[NH2+]Cc2ccc(O)c(O)c2)cc1
- A [hydrogen acceptor]: CHEBI:13193; formula R, charge 0; SMILES *
- H2O [water]: CHEBI:15377; formula H2O, charge 0; SMILES O
Reaction SMILES (left to right): [H]C(=O)C1=CC(O)=C(O)C=C1.[NH3+]CCC1=CC=C(O)C=C1.[H]*[H]>>OC1=CC=C(CC[NH2+]CC2=CC(O)=C(O)C=C2)C=C1.*.[H]O[H]
Status: approved, chemically balanced.

Enzymes curated in Swiss-Prot (1 proteins, 1 organisms):
- Narcissus pseudonarcissus (Daffodil): NBS, Norbelladine synthase (A0A3G5BB24; physiological direction left-to-right; experimental; PMID:30526483)

Literature: PMID:30526483
